Healthy cardiomyocytes feature a precise balance between mitochondrial fusion (mediated by MFN1/2 and Opa1) and division (mediated by Drp1)
Mitochondrial quality control as a therapeutic target in cardiovascular disease: Mechanistic insights and future directions. Miao Zhang, et al. J Transl Int Med. 2025 Jun 20;13(3). PMC12392085, F0

Healthy cardiomyocytes feature a precise balance between mitochondrial fusion (mediated by MFN1/2 and Opa1) and division (mediated by Drp1). Fusion contributes to mitochondrial network stability and functional restoration, while division ensures mitochondrial renewal and the removal of damaged parts. PGC-1α, NRF1/2 and TFAM regulate mitochondrial biogenesis to ensure mtDNA transcription and replication and maintain mitochondrial quantity and quality. Mitochondrial autophagy selectively removes damaged mitochondria through LC3II, FUNDC1, PINK1-Parkin, and other molecular pathways to prevent the accumulation of cell damage. The cell begins to undergo a series of stress responses when the balance between mitochondrial fusion and division is disrupted or biogenesis and autophagy are impaired. Initially, BAX activates caspase-9, initiating the apoptosis pathway, leading to the activation of caspase-3 and cell death. If mitochondrial damage is aggravated, RIPK3 activates MLKL, which triggers necroptosis through CAMKII mediation, leading to cell structure destruction and loss of function. The interactions between mitochondrial fusion and division, biogenesis and autophagy were demonstrated, and the specific mechanisms of how these processes progressively affect cardiomyocyte survival are described. MFN1/2: mitofusin 1 and 2; Opa1: optic atrophy protein 1; Drp1: dynamin related protein 1; FUNDC1: Fun14 domain-containing protein 1; PINK1: PTEN induced putative kinase 1; RIPK3: receptor-interacting protein kinase 3; MLKL: mixed lineage kinase domain-like protein; CAMKII: Ca2+-calmodulin-dependent protein kinase II

Candidate Homo sapiens genes, from OCR of the figure and alias matching: MFN1, MFN2, BAX, NRF1, TFAM, RIPK3, MLKL
